# E3 ubiquitin-protein ligase EL5
KEGG ortholog K16286
Symbol: EL5
EC: 2.3.2.27

Genes in model organisms
Oryza sativa japonica (Japanese rice): 107276747, 107276748, 107276749, 107276750, 107276751, 107280520, 4329685
